Organism: Methanococcus maripaludis (strain C5 / ATCC BAA-1333)

Sub-pathway: (S)-tetrahydrodipicolinate from L-aspartate
Step 3 of 4: 4-hydroxy-tetrahydrodipicolinate synthase, gene dapA (MmarC5_1031), UniProt A4FYQ3, EC 4.3.3.7
  L-aspartate 4-semialdehyde + pyruvate = (2S,4S)-4-hydroxy-2,3,4,5-tetrahydrodipicolinate + H2O + H(+) [RHEA:34171]
  Location: Cytoplasm
  Function: Catalyzes the condensation of (S)-aspartate-beta-semialdehyde [(S)-ASA] and pyruvate to 4-hydroxy-tetrahydrodipicolinate (HTPA).
  Evidence for the pathway: by sequence model
Step 4 of 4: 4-hydroxy-tetrahydrodipicolinate reductase, gene dapB (MmarC5_0730), UniProt A4FXV6, EC 1.17.1.8
  (S)-2,3,4,5-tetrahydrodipicolinate + NAD(+) + H2O = (2S,4S)-4-hydroxy-2,3,4,5-tetrahydrodipicolinate + NADH + H(+) [RHEA:35323]
  (S)-2,3,4,5-tetrahydrodipicolinate + NADP(+) + H2O = (2S,4S)-4-hydroxy-2,3,4,5-tetrahydrodipicolinate + NADPH + H(+) [RHEA:35331]
  Location: Cytoplasm
  Function: Catalyzes the conversion of 4-hydroxy-tetrahydrodipicolinate (HTPA) to tetrahydrodipicolinate.
  Evidence for the pathway: by sequence model

Sub-pathway: DL-2,6-diaminopimelate from LL-2,6-diaminopimelate
Step 1 of 1: Diaminopimelate epimerase, gene dapF (MmarC5_0724), UniProt A4FXV0, EC 5.1.1.7
  (2S,6S)-2,6-diaminopimelate = meso-2,6-diaminopimelate [RHEA:15393]
  Location: Cytoplasm
  Evidence for the pathway: by sequence model

Pathway: L-lysine biosynthesis via DAP pathway (amino-acid biosynthesis) in Methanococcus maripaludis (strain C5 / ATCC BAA-1333).
